Regulated entity: RPLP2
Type: protein
Organism: Homo sapiens
Identifier: P05387
Protein name: Large ribosomal subunit protein P2

Curated causal relations that act on it:
GRK2 (G protein-coupled receptor kinase 2) up-regulates RPLP2 by phosphorylation at Ser105 (KKEESEEsDDDMGFG), Ser102 (KDEKKEEsEESDDDM).
  Evidence (PMID 12379128; Homo sapiens): The phosphorylation sites in grk2-phosphorylated p2 are identified (s102 and s105) and are identical to the sites known to regulate p2 activity.